Minaxolone (USAN/INN)
KEGG drug D05041

Properties:
- Formula: C25H43NO3
- Exact mass: 405.3243
- Mol weight: 405.61

Efficacy:
- Anesthetic

Cross-references:
- CAS: 62571-87-3
- PubChem: 47206768
- ChEBI: 231215
- LigandBox: D05041
- NIKKAJI: J19.045D
